RALGAPA2 (Homo sapiens): relations recorded in PhosphoSitePlus

RALGAPA2 has its phosphorylation controlled by AKT1 [PMID 16490346, 20736484, 22115753, 22580611, 23186163, 23312004 and 8 more].